# Mcm2 (minichromosome maintenance complex component 2)

Organism: Mus musculus
Source: PhosphoSitePlus regulatory sites

Modified sites with a known effect (2):
- S27 phosphorylation: ISDPLTSsPGRSSRR | process: cell cycle regulation | PMID 35508654
- S40 phosphorylation: RRADALTsSPGRDLP | process: cell cycle regulation; DNA repair, inhibited | PMID 31488723; 35508654

Protein type: DNA-binding; EC 3.6.4.12
UniProt: P97310
